Organism: Pseudomonas aeruginosa PAO1
Location: Outer Membrane
General function: transport
Specific function: lipid binding, transporter activity

Protein: probable outer membrane protein precursor (PA3521); also called opmE